Focal adhesion pathway with enriched genes DOCK1, FLNB, FLT1, FYN, IGF1R, PPP1R12A
Human exposure to trichloroethylene is associated with increased variability of blood DNA methylation that is enriched in genes and pathways related to autoimmune disease and cancer. Rachael V. Phillips, et al. Epigenetics. 2019;14(11):1112-1124. PMC6773405, F4

Focal adhesion pathway with enriched genes DOCK1, FLNB, FLT1, FYN, IGF1R, PPP1R12A. Analysis of biological pathways with WikiPathways considered a list of 219 candidate genes which matched to 288 significant DVPs that achieved Benjamini-Hochberg corrected p-value < 0.05 and did not match to East Asian superpopulation SNPs. Six of the candidate genes were found to be enriched in the focal adhesion pathway and are emphasized in the figure.

Text mining of the figure suggests these Homo sapiens genes: AGA, VASP, FLNA, RELN, VCL, CHAD, PTEN, AN
